Organism: Homo sapiens
Source: HPA subcellular, main location

Members (2):
ADAMTS18, KATNBL1

Category: Midbody;Mitotic spindle